RHEA:61828: stigmasterol + UDP-alpha-D-glucose = stigmasteryl 3-beta-D-glucoside + UDP + H(+)

Left side:
- stigmasterol: CHEBI:28824; formula C29H48O, charge 0; SMILES CC[C@H](/C=C/[C@@H](C)[C@H]1CC[C@H]2[C@@H]3CC=C4C[C@@H](O)CC[C@]4(C)[C@H]3CC[C@]12C)C(C)C
- UDP-alpha-D-glucose [UDP-α-D-glucose(2−)]: CHEBI:58885; formula C15H22N2O17P2, charge -2; SMILES O=c1ccn([C@@H]2O[C@H](COP(=O)([O-])OP(=O)([O-])O[C@H]3O[C@H](CO)[C@@H](O)[C@H](O)[C@H]3O)[C@@H](O)[C@H]2O)c(=O)[nH]1
Right side:
- stigmasteryl 3-beta-D-glucoside [stigmasterol 3-O-β-D-glucoside]: CHEBI:68383; formula C35H58O6, charge 0; SMILES CC[C@H](/C=C/[C@@H](C)[C@H]1CC[C@H]2[C@@H]3CC=C4C[C@@H](O[C@@H]5O[C@H](CO)[C@@H](O)[C@H](O)[C@H]5O)CC[C@]4(C)[C@H]3CC[C@]12C)C(C)C
- UDP [UDP(3−)]: CHEBI:58223; formula C9H11N2O12P2, charge -3; SMILES O=c1ccn([C@@H]2O[C@H](COP(=O)([O-])OP(=O)([O-])[O-])[C@@H](O)[C@H]2O)c(=O)[nH]1
- H(+) [hydron]: CHEBI:15378; formula H, charge 1; SMILES [H+]
Reaction SMILES (left to right): [H][C@@]12C/C=C3/C[C@@H](O)CC[C@]3(C)[C@@]1([H])CC[C@@]1(C)[C@@]2([H])CC[C@]1([H])[C@H](C)/C=C/[C@@H](CC)C(C)C.O=C1C=CN([C@@H]2O[C@H](COP(=O)([O-])OP(=O)([O-])O[C@H]3O[C@H](CO)[C@@H](O)[C@H](O)[C@H]3O)[C@@H](O)[C@H]2O)C(=O)N1>>[H][C@@]1(O[C@H]2CC[C@@]3(C)/C(=C\C[C@@]4([H])[C@]5([H])CC[C@]([H])([C@H](C)/C=C/[C@@H](CC)C(C)C)[C@@]5(C)CC[C@@]43[H])C2)O[C@H](CO)[C@@H](O)[C@H](O)[C@H]1O.O=C1C=CN([C@@H]2O[C@H](COP(=O)([O-])OP(=O)([O-])[O-])[C@@H](O)[C@H]2O)C(=O)N1.[H+]
Status: approved, chemically balanced.
Gene Ontology function: GO:0016906 sterol 3-beta-glucosyltransferase activity
Cross-references: MetaCyc RXN-12126
Specific form of: a sterol + UDP-alpha-D-glucose = a sterol 3-beta-D-glucoside + UDP + H(+) (RHEA:22724)

Literature: PMID:17324374, PMID:28649260, PMID:17293176
